MNXR149331: N-carbamoyl-L-amino acid amidohydrolase

Reaction: CO2 + an L-alpha-amino acid + NH4(+) = N-Carbamoyl-L-amino acid + H2O
Not balanced or not checked.
Compounds:
- CO2 (MNXM13; chebi:16526), CO2, charge 0, SMILES O=C=O
- an L-alpha-amino acid (MNXM381; chebi:59869), C2H4NO2*, charge 0, SMILES [*][C@H]([NH3+])C(=O)[O-]
- NH4(+) (MNXM729302; chebi:28938), H4N, charge 1, SMILES [H][N+]([H])([H])[H]
- N-Carbamoyl-L-amino acid (MNXM727437; seedM:cpd08363), C3H4N2O3*, charge -1, SMILES [*][C@H](NC(N)=O)C(=O)[O-]
- H2O (WATER; mnx:WATER), H2O, charge 0, SMILES [H]O[H]
EC numbers: 3.5.1.87 (N-carbamoyl-L-amino-acid hydrolase)

The same reaction in each source database:
- ModelSEED rxn06968 (N-carbamoyl-L-amino acid amidohydrolase; R05782): H2O + 2 H+ + N-Carbamoyl-L-amino acid = CO2 + NH3 + L-Amino acid
